pnn (ZFIN:ZDB-GENE-060519-3)
GO-CAM causal activity model. Organism: Danio rerio.

Annotated activities:
- pnn acts causally upstream of or within neural crest cell differentiation [PMID 22527695]